Acetyl-CoA biosynthesis in Nitratidesulfovibrio vulgaris (strain ATCC 29579 / DSM 644 / CCUG 34227 / NCIMB 8303 / VKM B-1760 / Hildenborough) (Desulfovibrio vulgaris)

Class: Metabolic intermediate biosynthesis

Sub-pathway: acetyl-CoA from acetate
Step 1 of 2: Acetate kinase, gene ackA (DVU_3030), UniProt Q726S6, EC 2.7.2.1
  acetate + ATP = acetyl phosphate + ADP [RHEA:11352]
  Cofactors: Mg(2+), Mn(2+)
  Location: Cytoplasm
  Evidence for the pathway: by sequence model
Step 2 of 2: Phosphate acetyltransferase, gene pta (DVU_3029), UniProt Q726S7, EC 2.3.1.8
  acetyl-CoA + phosphate = acetyl phosphate + CoA [RHEA:19521]
  Location: Cytoplasm
